EC 2.4.1.293: GalNAc5-diNAcBac-PP-undecaprenol beta-1,3-glucosyltransferase

Reaction catalysed:
- [alpha-D-GalNAc-(1->4)]4-alpha-D-GalNAc-(1->3)-alpha-D-diNAcBac-tri-trans,hepta-cis-undecaprenyl diphosphate + UDP-alpha-D-glucose = [alpha-D-GalNAc-(1->4)]2-[beta-D-Glc-(1->3)]-[alpha-D-GalNAc-(1->4)]2-alpha-D-GalNAc-(1->3)-alpha-D-diNAcBac-tri-trans,hepta-cis-undecaprenyl diphosphate + UDP + H(+)
Comments:
- Isolated from the bacterium Campylobacter jejuni.
- Part of a bacterial N-linked glycosylation pathway.
Class: Transferases (EC 2.-.-.-) > Glycosyltransferases (EC 2.4.-.-) > Hexosyltransferases (EC 2.4.1.-)
Rhea reactions: [alpha-D-GalNAc-(1->4)]4-alpha-D-GalNAc-(1->3)-alpha-D-diNAcBac-tri-trans,hepta-cis-undecaprenyl diphosphate + UDP-alpha-D-glucose = [alpha-D-GalNAc-(1->4)]2-[beta-D-Glc-(1->3)]-[alpha-D-GalNAc-(1->4)]2-alpha-D-GalNAc-(1->3)-alpha-D-diNAcBac-tri-trans,hepta-cis-undecaprenyl diphosphate + UDP + H(+) (RHEA:34523)
Pathways recorded on its proteins:
- Protein modification; protein glycosylation (1)

Swiss-Prot proteins (1 in 1 organisms):
- Campylobacter jejuni subsp. jejuni serotype O:2 (strain ATCC 700819 / NCTC 11168): pglI (Q0P9C6)
